Atrazine degradation in Rhodotorula toruloides
Subsystem of rhto, a genome-scale metabolic model of Rhodotorula toruloides. It holds 2 reactions and 3 genes.

- ATP + bicarbonate + urea → ADP + H+ + phosphate + urea-1-carboxylic acid in the cytoplasm. urea carboxylase (EC 3.5.1.54, 6.3.4.6), encoded by RHTO_01350 or RHTO_01732 or RHTO_02628. Included by getModelFromHomology
- 3 H+ + H2O + urea-1-carboxylic acid → 2 ammonium + 2 CO2 in the cytoplasm. allophanate hydrolase (EC 3.5.1.54, 6.3.4.6), encoded by RHTO_01350 or RHTO_01732 or RHTO_02628. Included by getModelFromHomology

Genes: RHTO_01350, RHTO_01732, RHTO_02628